Bhlhb5 and the Notch signaling pathway
Regulation of spinal interneuron development by the Olig-related protein Bhlhb5 and Notch signaling. Kaia Skaggs, et al. Development. 2011 Aug 1;138(15):3199-3211. PMC3133912, F8

Consolidation of interneuron fate specification and differentiation through the actions of Bhlhb5 and the Notch signaling pathway. (A) Retinoic acid (RA) and Shh signaling activate the expression of Class I and Class II HD proteins in the spinal cord to establish discrete neural progenitor domains. The combinatorial actions of these transcription factors promote Bhlhb5 expression in the intermediate spinal cord. Bhlhb5 helps to refine progenitor domain borders and drives the formation of dI6, V1 and V2 interneurons. Repressive interactions between Bhlhb5 and opposing fate determinants such as Scl subsequently divide V2 neurons into V2a and V2b subclasses. Dashed lines indicate more subtle effects and those primarily supported by gain-of-function evidence. Once progenitor domains are formed, Bhlhb5 regulates the expression of the Notch ligands Dll1 and Jagged1 along with Lfng. (B) Within the V2 interneuron lineage, Bhlhb5 promotes V2a differentiation and the expression of Dll4 that engages Notch receptors (N) on neighboring V2 cells to induce Foxn4, Scl and Gata3, and elicit V2b interneuron formation.

Possible Homo sapiens genes, matched automatically to the figure's text: DBX1, FOXN4, LFNG, SHH, OLIG2
